Curated chemical-gene interactions, Comparative Toxicogenomics Database
Organism: Homo sapiens

The compound results in increased expression of mRNA:
- CXCL8, IL1B, SLCO2B1, TNF (PMID 38423481)

The compound results in decreased expression of protein:
- ABCG2 (PMID 38423481)
- SQSTM1 (PMID 31926917)

The compound results in increased expression of protein:
- BECN1 (PMID 31926917)
- SLCO2B1 (PMID 38423481)

The compound results in decreased phosphorylation of protein:
- MTOR, RPS6KB1 (PMID 31926917)

The compound results in decreased expression of mRNA:
- ABCG2 (PMID 38423481)

Interactions in context:
- Rifampin promotes the reaction [the compound results in decreased expression of ABCG2 mRNA] (PMID 38423481)
- dorsomorphin inhibits the reaction [Nicotine promotes the reaction [the compound results in increased expression of BECN1 protein]] (PMID 31926917)
- Nicotine promotes the reaction [the compound results in increased expression of BECN1 protein] (PMID 31926917)
- the compound affects the reaction [SEMG2 protein binds to KLK3 protein] (PMID 17253189)
- dorsomorphin inhibits the reaction [Nicotine promotes the reaction [the compound results in decreased phosphorylation of MTOR protein]] (PMID 31926917)
- Nicotine promotes the reaction [the compound results in decreased phosphorylation of MTOR protein] (PMID 31926917)
- dorsomorphin inhibits the reaction [Nicotine promotes the reaction [the compound results in decreased phosphorylation of RPS6KB1 protein]] (PMID 31926917)
- Nicotine promotes the reaction [the compound results in decreased phosphorylation of RPS6KB1 protein] (PMID 31926917)
- the compound affects the reaction [SEMG2 protein binds to SERPINA5 protein] (PMID 17253189)
- Rifampin inhibits the reaction [the compound results in increased expression of SLCO2B1 mRNA] (PMID 38423481)
- dorsomorphin inhibits the reaction [Nicotine promotes the reaction [the compound results in decreased expression of SQSTM1 protein]] (PMID 31926917)
- Nicotine promotes the reaction [the compound results in decreased expression of SQSTM1 protein] (PMID 31926917)

Effects on cell and tissue processes:
- [the compound results in increased positive regulation of protein serine/threonine kinase activity] which results in increased AMP-activated protein kinase activity, in Colon, Epithelial Cells, Cells, Cultured (PMID 31926917)
- dorsomorphin inhibits the reaction [Nicotine promotes the reaction [[the compound results in increased positive regulation of protein serine/threonine kinase activity] which results in increased AMP-activated protein kinase activity]], in Colon, Epithelial Cells, Cells, Cultured (PMID 31926917)
- Nicotine promotes the reaction [[the compound results in increased positive regulation of protein serine/threonine kinase activity] which results in increased AMP-activated protein kinase activity], in Colon, Epithelial Cells, Cells, Cultured (PMID 31926917)
- the compound results in increased positive regulation of autophagosome assembly, in Colon, Epithelial Cells, Cells, Cultured (PMID 31926917)
- dorsomorphin inhibits the reaction [Nicotine promotes the reaction [the compound results in increased positive regulation of autophagosome assembly]], in Colon, Epithelial Cells, Cells, Cultured (PMID 31926917)
- Nicotine promotes the reaction [the compound results in increased positive regulation of autophagosome assembly], in Colon, Epithelial Cells, Cells, Cultured (PMID 31926917)
- the compound inhibits the reaction [[Arsenic Trioxide co-treated with Ascorbic Acid co-treated with Disulfiram] results in increased positive regulation of cell death], in Pancreas, Cell Line, Tumor (PMID 24126434)
- the compound results in increased positive regulation of protein serine/threonine kinase activity, in Colon, Epithelial Cells, Cells, Cultured (PMID 31926917)
- dorsomorphin inhibits the reaction [Nicotine promotes the reaction [the compound results in increased positive regulation of protein serine/threonine kinase activity]], in Colon, Epithelial Cells, Cells, Cultured (PMID 31926917)
- Nicotine promotes the reaction [the compound results in increased positive regulation of protein serine/threonine kinase activity], in Colon, Epithelial Cells, Cells, Cultured (PMID 31926917)
- the compound inhibits the reaction [[Arsenic Trioxide co-treated with Ascorbic Acid co-treated with Disulfiram] results in increased positive regulation of superoxide anion generation], in Pancreas, Cell Line, Tumor (PMID 24126434)
- the compound results in increased protein lipidation involved in autophagosome assembly, in Colon, Epithelial Cells, Cells, Cultured (PMID 31926917)
- dorsomorphin inhibits the reaction [Nicotine promotes the reaction [the compound results in increased protein lipidation involved in autophagosome assembly]], in Colon, Epithelial Cells, Cells, Cultured (PMID 31926917)
- Nicotine promotes the reaction [the compound results in increased protein lipidation involved in autophagosome assembly], in Colon, Epithelial Cells, Cells, Cultured (PMID 31926917)

Compound: Dextran Sulfate (MeSH D016264)
